Automatic matches of the figure's words to Homo sapiens gene names (unchecked): AFM, GTF2A1L, STON1-GTF2A1L, BAX, BCL2, FUT1, NT5E, PRRT2, PRKCA, PRKCB, PRKCD, PRKCE, PRKCG, PRKCH, PRKCI, PRKCQ, PRKCZ, PRKD3, HSPG2, PLCE1, PLCZ1, PLCB1, PLCB2, PLCB3, PLCB4, PLCD1, PLCD3, PLCD4, PLCG1, PLCG2, GNAQ, GNA11, GNA14, GNA15, GNAO1, GNAI1, GNAI2, GNAI3, GNAT1, GNAT2, GNAT3, GNAZ

Caption: CD73- A1R axis regulates the activation and apoptosis of HSCs through the PLC-IP3-Ca2+/DAG-PKC signaling pathway.
Paper: CD73-Adenosine A1R Axis Regulates the Activation and Apoptosis of Hepatic Stellate Cells Through the PLC-IP3-Ca2+/DAG-PKC Signaling Pathway. Zhenni Liu, et al. Front Pharmacol. 2022;13:922885. PMC9245432, F11
Pathway figure: CD73-Adenosine A1R Axis Regulates the Activation and Apoptosis of Hepatic Stellate Cells Through the PLC-IP3-Ca2+/DAG-PKC Signaling Pathway
